rRNA small subunit pseudouridine methyltransferase Nep1
Rhea reaction RHEA:54308

Enzyme classification: EC 2.1.1.260, rRNA small subunit pseudouridine methyltransferase Nep1
Equation: pseudouridine(1191) in yeast 18S rRNA + S-adenosyl-L-methionine = N(1)-methylpseudouridine(1191) in yeast 18S rRNA + S-adenosyl-L-homocysteine + H(+)
Left side:
- pseudouridine(1191) in yeast 18S rRNA: GENERIC:13851; reactive part psi-uridine residue (CHEBI:65314, position 1191)
- S-adenosyl-L-methionine [S-adenosyl-L-methionine zwitterion]: CHEBI:59789; formula C15H23N6O5S, charge 1; SMILES C[S+](CC[C@H]([NH3+])C(=O)[O-])C[C@H]1O[C@@H](n2cnc3c(N)ncnc32)[C@H](O)[C@@H]1O
Right side:
- N(1)-methylpseudouridine(1191) in yeast 18S rRNA: GENERIC:13852; reactive part N(1)-methylpseudouridine 5'-phosphate residue (CHEBI:74890, position 1191)
- S-adenosyl-L-homocysteine [S-adenosyl-L-homocysteine zwitterion]: CHEBI:57856; formula C14H20N6O5S, charge 0; SMILES Nc1ncnc2c1ncn2[C@@H]1O[C@H](CSCC[C@H]([NH3+])C(=O)[O-])[C@@H](O)[C@H]1O
- H(+) [hydron]: CHEBI:15378; formula H, charge 1; SMILES [H+]
Reaction SMILES (left to right): *O[C@H]1[C@@H](O)[C@H](C2=CNC(=O)NC2=O)O[C@@H]1COP(*)(=O)[O-].C[S+](CC[C@H]([NH3+])C(=O)[O-])C[C@H]1O[C@@H](N2C=NC3=C2N=CN=C3N)[C@H](O)[C@@H]1O>>*O[C@H]1[C@@H](O)[C@H](C2=CN(C)C(=O)NC2=O)O[C@@H]1COP(*)(=O)[O-].NC1=NC=NC2=C1N=CN2[C@@H]1O[C@H](CSCC[C@H]([NH3+])C(=O)[O-])[C@@H](O)[C@H]1O.[H+]
Status: approved, chemically balanced.
Cross-references: MetaCyc RXN-13327
Specific form of: a pseudouridine in rRNA + S-adenosyl-L-methionine = an N(1)-methylpseudouridine in rRNA + S-adenosyl-L-homocysteine + H(+) (RHEA:46696)

Enzymes curated in Swiss-Prot (1 proteins, 1 organisms):
- Saccharomyces cerevisiae (strain ATCC 204508 / S288c) (Baker's yeast): EMG1, Ribosomal RNA small subunit methyltransferase NEP1 (Q06287; experimental; PMID:20972225)

Literature: PMID:20972225, PMID:18208838
